Relations of Homo sapiens TRIM36 in Comparative Toxicogenomics Database, through Pathway Commons
Gene-to-gene relations here were derived automatically, often by joining two papers through a shared chemical. They need not mean that one gene acts on the other.

TRIM36 has its expression controlled by ESR2 [PMID 19059307]; NOG [PMID 27188386]; TGFB1 [PMID 30165855].
TRIM36 is affected by 17beta-estradiol [PMID 30165855]; 17beta-hydroxy-5alpha-androstan-3-one [PMID 29581250]; 2,3,7,8-tetrachlorodibenzodioxine [PMID 22903824, 33387578]; Arsenic [PMID 25304211]; CGP 52608 [PMID 28238834]; Copper [PMID 20971185]; Licochalcone B [PMID 33647349]; N(alpha)-methyl-L-tryptophan [PMID 31054353]; N-Nitrosopyrrolidine [PMID 32234424]; S-(1,2-dichlorovinyl)-L-cysteine [PMID 35811015]; Selenium [PMID 19244175]; aflatoxin B1 [PMID 27153756, 28458013]; aldehyde [PMID 25014914]; all-trans-retinoic acid [PMID 21934132, 33167477]; amiodarone [PMID 19774075]; arsenite(3-) [PMID 23974009]; atrazine [PMID 22378314]; benzo[a]pyrene [PMID 22228805, 27901495, 32234424]; butanal [PMID 26079696]; caffeine [PMID 35688186]; cisplatin [PMID 27392435, 27594783]; coumarin [PMID 35688186]; dorsomorphin [PMID 27188386]; gallic acid [PMID 34408198]; lipopolysaccharide [PMID 35811015].
TRIM36 is affected by pentanal [PMID 26079696]; phenylmercury acetate [PMID 26272509, 27188386]; potassium chromate [PMID 22714537]; propanal [PMID 26079696]; raloxifene hydrochloride [PMID 19059307]; silicon dioxide [PMID 25351596]; sodium arsenite [PMID 29301061, 37682722]; tamoxifen [PMID 19059307]; trichostatin A [PMID 24935251, 26272509, 27188386]; urethane [PMID 28818685].
TRIM36 is in a complex with RORA.